# Class I-like SAM-binding methyltransferase superfamily, RsmB/NOP
Organism: Homo sapiens
Source: UniProt family, family

Members (9):
1. NOP2, NSUN2, NSUN3, NSUN4, NSUN5, NSUN5P1, NSUN5P2, NSUN6, NSUN7